EC 2.6.1.3: cysteine transaminase

Other names: cysteine aminotransferase
Class: Transferases (EC 2.-.-.-) > Transferring nitrogenous groups (EC 2.6.-.-) > Transaminases (EC 2.6.1.-)
Reaction catalysed:
- L-cysteine + 2-oxoglutarate = 2-oxo-3-sulfanylpropanoate + L-glutamate
Rhea reactions: L-cysteine + 2-oxoglutarate = 2-oxo-3-sulfanylpropanoate + L-glutamate (RHEA:17441)
Cofactors recorded on its proteins: pyridoxal 5'-phosphate (15), [2Fe-2S] cluster (4)

Swiss-Prot proteins (15 in 11 organisms):
- Bos taurus (Bovine): GOT1 (P33097), CISD1 (Q3ZBU2)
- Equus caballus (Horse): GOT1 (P08906)
- Gallus gallus (Chicken): GOT1 (P00504)
- Homo sapiens (Human): GOT1 (P17174), CISD1 (Q9NZ45)
- Macaca fascicularis (Crab-eating macaque) (Cynomolgus monkey): GOT1 (Q4R5L1)
- Mus musculus (Mouse): Got1 (P05201), Cisd1 (Q91WS0)
- Oryctolagus cuniculus (Rabbit): GOT1 (P12343)
- Pan troglodytes (Chimpanzee): GOT1 (A5A6K8)
- Pongo abelii (Sumatran orangutan) (Pongo pygmaeus abelii): GOT1 (Q5R691)
- Rattus norvegicus (Rat): Got1 (P13221), Cisd1 (B0K020)
- Sus scrofa (Pig): GOT1 (P00503)
